dihydrocytochalasin B
Homo sapiens, Comparative Toxicogenomics Database, MeSH C024794

Interactions in context:
- 1-Butanol inhibits the reaction [[N-Formylmethionine Leucyl-Phenylalanine co-treated with dihydrocytochalasin B] results in increased activity of FGR protein] (PMID 11078731)
